RPA3: pathway-derived functional interactions
Reactome functional interaction network. Organism: Homo sapiens.

- RPA3 acts on [activation, same complex, shared input] HSF1, POLA1, POLA2, PRIM1, PRIM2.
- RPA3 acts on [activation] POLE, POLE2, POLE3, POLE4.
- RPA3 acts on [catalysis, same complex, shared input] HUS1, ISG15, RAD1, RAD9A, RAD9B.
- RPA3 acts on [catalysis, shared input] UBA7.
- RPA3 acts on [catalysis] TP53.
- RPA3 acts on and is acted on by [activation, catalysis, same complex, shared input] RPS27A, UBA52, UBB, UBC.
- RPA3 acts on and is inhibited (-) by [activation, inhibition] HSBP1.
- RPA3 is acted on by [activation] MND1, PCLAF, PSMC3IP, RAD51C, TEX15.
- RPA3 is acted on by [catalysis, same complex, shared input] ERCC1, ERCC4, EXO1, LIG1, PCNA, POLD1, POLD2, POLD3, POLD4.
- RPA3 is acted on by [catalysis, shared input] MLH1, MSH2, MSH3, MSH6, PMS2.
- RPA3 is acted on by [catalysis] LIG3, PPP4C, PPP4R2, XRCC1.
- RPA3 is functionally linked, without direction, to [same complex, shared input] ACD, APEX1, AQR, ATM, ATR, ATRIP, BARD1, BLM, BRCA1, BRCA2, BRIP1, CCNH, CDC45, CDC6, CDC7, CDK2, CDK4, CDK7, CENPS, CENPX, CHD1L, CHEK1, CLSPN, CUL4A, CUL4B, DBF4, DDB1, DDB2, DMC1, DNA2, DTL, ERCC2, ERCC3, ERCC5, ERCC6, ERCC8, FAAP100, FAAP20, FAAP24, FANCA, FANCB, FANCC, FANCD2, FANCE, FANCF, FANCG, FANCI, FANCL, FANCM, FEN1, GTF2H1, GTF2H2, GTF2H3, GTF2H4, GTF2H5, H2AX, H3-4, H4C1, ISY1, KAT5, MAD2L2, MCM10, MCM2, MCM3, MCM4, MCM5, MCM6, MCM7, MCM8, MNAT1, MRE11, MSH4, MSH5, NBN, NPLOC4, ORC1, ORC2, ORC3, ORC4, ORC5, ORC6, PARP1, POLH, POLI, POLK, POLR2A, POLR2B, POLR2C, POLR2D, POLR2E, POLR2F, POLR2G, POLR2H, POLR2I, POLR2J, POLR2K, POLR2L, POT1, PPIE, PRPF19, RAD17, RAD18, RAD50, RAD51, RAD52, RBBP8, RBX1, REV1, REV3L, RFC1, RFC2, RFC3, RFC4, RFC5, RHNO1, RMI1, RMI2, SPRTN, TCEA1, TERF1, TERF2, TERF2IP, TIMELESS, TINF2, TIPIN, TOP3A, TOPBP1, TRIM25, UBE2B, UBE2L6, UBE2T, UFD1, USP1, USP10, USP43, USP7, UVSSA, VCP, WDR48, WRN, XAB2, XPA, ZNF830.
- RPA3 is functionally linked, without direction, to [same complex] RPA1, RPA2, RPA4.
- RPA3 is functionally linked, without direction, to [shared input] MLH3, POLB, SEM1.
- RPA3 is inhibited by (-) [inhibition] RCHY1.